A biochemical reaction

## Equation
ATP + 4-Methylene-L-glutamate + Ammonia <=> AMP + Diphosphate + 4-Methylene-L-glutamine

## Compounds
  ATP (C00002, C10H16N5O13P3)
  Diphosphate (C00013, H4P2O7)
  Ammonia (C00014, NH3)
  AMP (C00020, C10H14N5O7P)
  4-Methylene-L-glutamate (C00651, C6H9NO4)
  4-Methylene-L-glutamine (C01109, C6H10N2O3)

## Substrate-product pairs
  4-Methylene-L-glutamate / 4-Methylene-L-glutamine (RC00222)

## Pathways
  C5-Branched dibasic acid metabolism (map00660)

This reaction is 4-methylene-L-glutamate:ammonia ligase (AMP-forming).
KEGG reaction R02711

## Enzymes
  4-methyleneglutamate---ammonia ligase (EC 6.3.1.7)

## Cross-references
  RHEA: 13856
